A glycan

Properties:
- Mass: 797.7
- Composition: (2,5-Anhydro-Man)1 (GlcA)1 (GlcNAc)1 (LIdoA)1 (S)1

The glycan described above: (2,5-Anhydro-Man)1 (GlcA)1 (GlcNAc)1 (LIdoA)1 (S)1
KEGG glycan G07895

Cross-references:
- CCSD
- :
- 11316
- 41423
- JCGGDB:
- JCGG-STR013551
